Automatic matches of the figure's words to Homo sapiens gene names (unchecked): ACO1, ACO2, ACSL6, ACSL5, ADCY2, ARL14, CELF3, MECR, RAB27A, RAMAC, CCDC26

Caption: A simplified model for the relationship among different hormones in response to both Al toxicity and low P. Al stress and P deficiency induce the local up-regulation of TRYPTOPHAN AMINOTRANSFERASE OF ARABIDOPSIS 1 (TAA1) and YUCCA (YUC) in the root transition zone through an ethylene-dependent pathway, which contributes to auxin accumulation in the root transition zone (TZ), suppressing primary root growth. Local cytokinin (CK) accumulation acts downstream of auxin signaling through ARF7/9, synergistically regulating the stress-induced inhibition of root growth. COI1-mediated jasmonate (JA) signaling is involved in stress-induced root growth inhibition through ALMT1-mediated malate exudation from roots to affect ROS production. In addition, the production of melatonin under stress conditions is able to reduce the ROS production and induce cell wall expansion to promote root growth. JA: jasmonic acid; COI1: F-box protein CORONATINE INSENSITIVE 1; ALMT1: aluminum-activated malate transporter1; LPR1: low phosphate-resistant root1; TIR1: transport inhibitor response 1; ARF: auxin responsive factor; RAM: root apical meristem; NO: nitric oxide; ROS: reactive oxygen species; ETR1: ethylene receptor1; EIN2: ETHYLENE INSENSITIVE2.
Paper: Research Advances in the Mutual Mechanisms Regulating Response of Plant Roots to Phosphate Deficiency and Aluminum Toxicity. Weiwei Chen, et al. Int J Mol Sci. 2022 Feb;23(3):1137. PMC8835462, F3
Pathway figure: Research Advances in the Mutual Mechanisms Regulating Response of Plant Roots to Phosphate Deficiency and Aluminum Toxicity
